hsa-miR-6773-3p
Mus musculus, miRTarBase

Content: experimentally tested microRNA to target interactions; genes are those of the organism named

Weak evidence from HITS-CLIP聽, PMID 24038734 (2):
- Fbxo6 (F-box protein 6)
- Serpine1 (serine (or cysteine) peptidase inhibitor, clade E, member 1)
